TPSAB1 (tryptase alpha/beta 1)
Signalling relations curated in SPIKE. Organism: Homo sapiens.

- Interacts with: PIK3R1 [PMID 17474147]; NCK1 [PMID 17474147]